Pathway figure: Rhythm disturbance in osteoarthritis
Paper: Rhythm disturbance in osteoarthritis. Ze Du, et al. Cell Commun Signal. 2022;20:70. PMC9128097, F1
Text mining of the figure suggests these Homo sapiens genes: ADAMTS5, MMP13, MMP14, SOX9, PER2, NR1D1, PER1, DBP, IL1B, SMAD2, SMAD1, BMAL1, CLOCK, NAMPT, SIRT1, ELN, TNC, COL2A1, ACAN, CRY1, CRY2, NR1D2

Caption: The rhythmic disturbance and its consequences in chondrocytes in osteoarthritis condition. During osteoarthritis process, the cartilage core rhythmic genes, including Bmal1, Clock and Per2 are disturbed. The disturbance of core rhythmic genes in cartilage increases the catabolism and decreases the anabolism through Tgfb pathway. Other rhythm-related genes, including Col2a1, Mmp13, Adamts5 are also associated to metabolic disorder in osteoarthritis cartilage. OA, osteoarthritis; Bmal1: brain and muscle arnt-like protein 1; Clock: circadian locomotor output cycles kaput; Per1: period 1; Per2: period 2; Cry1:cryptochrome 1; Mmp13: matrix metallopeptidase 13; Mmp14: matrix metallopeptidase 14; Adamts5: ADAM metallopeptidase with thrombospondin type 1 motif 5; Il6, interleukin 6; Nr1d1, nuclear receptor subfamily 1 group D member 1; Nr1d2, nuclear receptor subfamily 1 group D member 2; Dbp, D-box binding protein; Nampt, nicotinamide phosphoribosyltransferase; Sirt1, sirtuin 1; Sox9, SRY-box transcription factor 9; IL1B, interleukin 1 beta; NFKB: nuclear factor kappa B; Col2a1, type II collagen alpha 1 chain; Acan, aggrecan; Eln, elastin; Tnc, tenascin; Tgfb, transforming growth factor beta; Smad3, SMAD family member 3; Nfatc2, nuclear factor of activated T cells 2; Alk5/Smad2, transforming growth factor beta receptor 1/SMAD family member factor 2; Alk1/Smad1/5, ALK receptor tyrosine kinase/SMAD family member factor 1/5; Mcp1, monocyte chemoattractant protein 1
